iAM_Pc455: Nucleotide Salvage Pathway
Organism: Plasmodium cynomolgi strain B
54 reactions and 33 genes.
The model file names no subsystems; reactions are grouped by the subsystem or pathway that their identifiers have in BiGG, VMH, KEGG or MetaCyc, so a group may be only a fragment of its pathway.

1. Ribonucleoside-diphosphate reductase (GDP) (RNDR2), EC 1.17.4.1
   GDP + Reduced thioredoxin => DGDP + H2O + Oxidized thioredoxin  (cytosol)
   Genes: PCYB_132180 and PCYB_135090 and PCYB_082560 and PCYB_125790
   KEGG R02019; MetaNetX MNXR104062

2. Deoxyguanylate kinase (dGMP:ATP) (DGK1), EC 2.7.4.13, 2.7.4.12, 2.7.4.8
   ATP + DGMP <=> ADP + DGDP  (cytosol)
   Genes: PCYB_073630 or PCYB_147570
   Rhea 12697, 12699; KEGG R02090; MetaNetX MNXR97320

3. Nucleoside diphosphatase  dGDP (NDP4), EC 3.1.3.5, 3.6.1.6
   DGDP + H2O => DGMP + H+ + Phosphate  (cytosol)
   Genes: PCYB_124080 or PCYB_121460
   MetaNetX MNXR101929

4. Nucleoside-diphosphate kinase (ATP:dGDP) (NDPK5), EC 2.7.4.6
   ATP + DGDP <=> ADP + DGTP  (cytosol)
   Genes: PCYB_111400 or PCYB_115080
   Rhea 27692, 27690; KEGG R01857; MetaNetX MNXR96118

5. Ribonucleoside-diphosphate reductase (GDP) (glutaredoxin) (RNDR2b)
   GDP + Glutaredoxin (reduced) => DGDP + Glutaredoxin (oxidized) + H2O  (cytosol)
   Genes: PCYB_132180 and PCYB_135090 and PCYB_082560 and PCYB_084290
   MetaNetX MNXR104063

6. Ribonucleoside-diphosphate reductase (UDP) (RNDR4), EC 1.17.4.1
   Reduced thioredoxin + UDP => DUDP + H2O + Oxidized thioredoxin  (cytosol)
   Genes: PCYB_132180 and PCYB_135090 and PCYB_082560 and PCYB_125790
   KEGG R02018; MetaNetX MNXR104066

7. Uridylate kinase (dUMP) (URIDK2r), EC 2.7.4.13, 2.7.4.4, 2.7.4.9
   ATP + DUMP <=> ADP + DUDP  (cytosol)
   Genes: PCYB_147570
   Rhea 30658, 30655; KEGG R02098; MetaNetX MNXR105160

8. Nucleoside-diphosphate kinase (ATP:dUDP) (NDPK6), EC 2.7.4.6
   ATP + DUDP <=> ADP + DUTP  (cytosol)
   Genes: PCYB_115080 or PCYB_111400
   Rhea 28584, 28583; KEGG R02331; MetaNetX MNXR101938

9. DUTP diphosphatase (DUTPDP), EC 3.6.1.-, 3.6.1.23, 3.6.1.9
   DUTP + H2O => DUMP + H+ + Diphosphate  (cytosol)
   Genes: PCYB_093320
   Rhea 10251, 10249; KEGG R02100; MetaNetX MNXR97822

10. Thymidylate synthase (TMDS), EC 2.1.1.45
   DUMP + 5,10-Methylenetetrahydrofolate => 7,8-Dihydrofolate + DTMP  (cytosol)
   Genes: PCYB_053150
   Rhea 12106, 12104; KEGG R02101; MetaNetX MNXR104889

11. DTMP kinase (DTMPK), EC 2.7.4.13, 2.7.4.12, 2.7.4.9
   ATP + DTMP <=> ADP + DTDP  (cytosol)
   Genes: PCYB_147570
   Rhea 13520, 13518; KEGG R02094; MetaNetX MNXR97804

12. Nucleoside-diphosphate kinase (ATP:dTDP) (NDPK4), EC 2.7.4.6
   ATP + DTDP <=> ADP + DTTP  (cytosol)
   Genes: PCYB_111400 or PCYB_115080
   Rhea 27682, 27684; KEGG R02093; MetaNetX MNXR101937

13. Ribonucleoside-diphosphate reductase (UDP) (glutaredoxin) (RNDR4b)
   Glutaredoxin (reduced) + UDP => DUDP + Glutaredoxin (oxidized) + H2O  (cytosol)
   Genes: PCYB_132180 and PCYB_135090 and PCYB_082560 and PCYB_084290
   MetaNetX MNXR104067

14. UMP kinase (UMPK), EC 2.7.4.4, 2.7.4.22, 2.7.4.14
   ATP + UMP <=> ADP + UDP  (cytosol)
   Genes: PCYB_021300
   Rhea 24400, 24402; KEGG R00158; MetaNetX MNXR105118

15. Adenylate kinase (ADK1), EC 2.7.4.3
   AMP + ATP <=> 2 ADP  (cytosol)
   Genes: PCYB_081850 or PCYB_021350 or PCYB_084340 or PCYB_052490
   Rhea 12975, 12973; KEGG R00127; MetaNetX MNXR95450

16. Adenylate cyclase (ADNCYC), EC 4.6.1.1
   ATP => CAMP + Diphosphate  (cytosol)
   Genes: PCYB_135190 or PCYB_012440
   Rhea 15389, 15390; KEGG R00089; MetaNetX MNXR95444

17. 3',5'-cyclic-nucleotide phosphodiesterase (PDE1), EC 3.1.4.53, 3.1.4.17
   CAMP + H2O => AMP + H+  (cytosol)
   Genes: PCYB_143070 or PCYB_124450 or PCYB_146470
   Rhea 25278, 25280; KEGG R00191; MetaNetX MNXR95886

18. Cytidylate kinase (CMP) (CYTK1), EC 2.7.4.25, 2.7.4.14
   ATP + CMP <=> ADP + CDP  (cytosol)
   Genes: PCYB_021300
   Rhea 11603, 11601; KEGG R00512; MetaNetX MNXR97047

19. Ribonucleoside-diphosphate reductase (CDP) (RNDR3), EC 1.17.4.1
   CDP + Reduced thioredoxin => DCDP + H2O + Oxidized thioredoxin  (cytosol)
   Genes: PCYB_132180 and PCYB_135090 and PCYB_082560 and PCYB_125790
   KEGG R02024; MetaNetX MNXR104064

20. Cytidylate kinase (dCMP) (CYTK2), EC 2.7.4.13, 2.7.4.14, 2.7.4.25
   ATP + DCMP <=> ADP + DCDP  (cytosol)
   Genes: PCYB_021300
   Rhea 25096, 25094; KEGG R01665; MetaNetX MNXR97053

21. Nucleoside-diphosphate kinase (ATP:dCDP) (NDPK7), EC 2.7.4.6
   ATP + DCDP <=> ADP + DCTP  (cytosol)
   Genes: PCYB_111400 or PCYB_115080
   Rhea 27678, 27681; KEGG R02326; MetaNetX MNXR101939

22. DCTP deaminase (DCTPD), EC 3.5.4.13
   DCTP + H2O + H+ => DUTP + Ammonium  (cytosol)
   Genes: PCYB_121430
   Rhea 22683, 22681; KEGG R02325; MetaNetX MNXR97201

23. Ribonucleoside-diphosphate reductase (CDP) (glutaredoxin) (RNDR3b)
   CDP + Glutaredoxin (reduced) => DCDP + Glutaredoxin (oxidized) + H2O  (cytosol)
   Genes: PCYB_132180 and PCYB_135090 and PCYB_082560 and PCYB_084290
   MetaNetX MNXR104065

24. Nucleoside-diphosphate kinase (ATP:CDP) (NDPK3), EC 2.7.4.6
   ATP + CDP <=> ADP + CTP  (cytosol)
   Genes: PCYB_111400 or PCYB_115080
   Rhea 25240, 25239; KEGG R00570; MetaNetX MNXR101936

25. Nucleoside-triphosphatase (CTP) (NTP5), EC 3.6.1.5, 3.6.1.15
   CTP + H2O => CDP + H+ + Phosphate  (cytosol)
   Genes: PCYB_143210
   Rhea 29389, 29387; KEGG R00569; MetaNetX MNXR102045

26. Deoxyadenosine deaminase (DADA), EC 3.5.4.4
   Deoxyadenosine + H2O + H+ => Deoxyinosine + Ammonium  (cytosol)
   Genes: PCYB_062380
   Rhea 28193, 28190; KEGG R02556; MetaNetX MNXR97076

27. Purine-nucleoside phosphorylase (Deoxyinosine) (PUNP6), EC 2.4.2.1, 2.4.2.4
   Deoxyinosine + Phosphate <=> 2-Deoxy-D-ribose 1-phosphate + Hypoxanthine  (cytosol)
   Genes: PCYB_102830
   Rhea 27750, 27751; KEGG R02748; MetaNetX MNXR103348

28. Purine-nucleoside phosphorylase (Deoxyguanosine) (PUNP4), EC 2.4.2.1, 2.4.2.4
   Deoxyguanosine + Phosphate <=> 2-Deoxy-D-ribose 1-phosphate + Guanine  (cytosol)
   Genes: PCYB_102830
   Rhea 27741, 27738; KEGG R01969; MetaNetX MNXR103346

29. Purine-nucleoside phosphorylase (Deoxyadenosine) (PUNP2), EC 2.4.2.1
   Deoxyadenosine + Phosphate <=> 2-Deoxy-D-ribose 1-phosphate + Adenine  (cytosol)
   Genes: PCYB_102830
   Rhea 27743, 27742; KEGG R02557; MetaNetX MNXR103344

30. Adenine phosphoribosyltransferase (ADPT), EC 2.4.2.8, 2.4.2.7
   Adenine + 5-Phospho-alpha-D-ribose 1-diphosphate <=> AMP + Diphosphate  (cytosol)
   Rhea 16610, 16612; KEGG R00190; MetaNetX MNXR95482

31. Guanine phosphoribosyltransferase (GUAPRT), EC 2.4.2.8, 2.4.2.7, 2.4.2.22
   Guanine + 5-Phospho-alpha-D-ribose 1-diphosphate => GMP + Diphosphate  (cytosol)
   Genes: PCYB_082220
   Rhea 25427, 25426; KEGG R01229; MetaNetX MNXR100409

32. Guanylate kinase (GMP:ATP) (GK1), EC 2.7.4.8
   ATP + GMP <=> ADP + GDP  (cytosol)
   Genes: PCYB_073630 or PCYB_147570
   Rhea 20783, 20782; KEGG R00332; MetaNetX MNXR100144

33. 5'-nucleotidase (GMP) (NTD9), EC 3.1.3.5
   GMP + H2O => Guanosine + Phosphate  (cytosol)
   Genes: PCYB_131470
   Rhea 27715, 27716; KEGG R01227; MetaNetX MNXR100381

34. Purine-nucleoside phosphorylase (Guanosine) (PUNP3), EC 2.4.2.15, 2.4.2.1
   Guanosine + Phosphate <=> Guanine + Alpha-D-Ribose 1-phosphate  (cytosol)
   Genes: PCYB_102830
   Rhea 13236, 13234; KEGG R02147; MetaNetX MNXR103345

35. Purine-nucleoside phosphorylase (Inosine) (PUNP5), EC 2.4.2.15, 2.4.2.1
   Inosine + Phosphate <=> Hypoxanthine + Alpha-D-Ribose 1-phosphate  (cytosol)
   Genes: PCYB_102830
   Rhea 27649, 27647; KEGG R01863; MetaNetX MNXR103347

36. Hypoxanthine phosphoribosyltransferase (Hypoxanthine) (HXPRT), EC 2.4.2.8
   Hypoxanthine + 5-Phospho-alpha-D-ribose 1-diphosphate => IMP + Diphosphate  (cytosol)
   Genes: PCYB_082220
   Rhea 17976, 17974; KEGG R01132; MetaNetX MNXR100752

37. 5'-nucleotidase (IMP) (NTD11), EC 3.1.3.5, 3.1.3.99
   H2O + IMP => Inosine + Phosphate  (cytosol)
   Genes: PCYB_131470
   Rhea 27721, 27718; KEGG R01126; MetaNetX MNXR102030

38. Pyrimidine-nucleoside phosphorylase (uracil) (PYNP2r), EC 2.4.2.3, 2.4.2.2
   Phosphate + Uridine <=> Alpha-D-Ribose 1-phosphate + Uracil  (cytosol)
   Genes: PCYB_102830
   Rhea 24391, 24388; KEGG R01876; MetaNetX MNXR103377

39. Purine-nucleoside phosphorylase (Xanthosine) (PUNP7), EC 2.4.2.1, 2.4.2.-
   Phosphate + Xanthosine <=> Alpha-D-Ribose 1-phosphate + Xanthine  (cytosol)
   Genes: PCYB_102830
   Rhea 27639, 27638; KEGG R02297; MetaNetX MNXR103349

40. Xanthine phosphoribosyltransferase (XPPT), EC 2.4.2.8, 2.4.2.22
   5-Phospho-alpha-D-ribose 1-diphosphate + Xanthine => Diphosphate + Xanthosine 5'-phosphate  (cytosol)
   Genes: PCYB_082220
   Rhea 10800, 10803; KEGG R02142; MetaNetX MNXR105243

41. Deoxyadenylate kinase (DADK), EC 2.7.4.11, 2.7.4.13, 2.7.4.3
   ATP + DAMP <=> ADP + DADP  (cytosol)
   Genes: PCYB_081850 or PCYB_021350 or PCYB_084340 or PCYB_052490
   Rhea 23100, 23103; KEGG R01547; MetaNetX MNXR96117

42. Nucleoside-diphosphate kinase (ATP:dADP) (NDPK8), EC 2.7.4.6
   ATP + DADP <=> ADP + DATP  (cytosol)
   Genes: PCYB_111400 or PCYB_115080
   Rhea 27675, 27674; KEGG R01137; MetaNetX MNXR101940

43. Guanylate cyclase (GUACYC), EC 4.6.1.2, 4.6.1.1
   GTP => 3',5'-Cyclic GMP + Diphosphate  (cytosol)
   Genes: PCYB_112010 or PCYB_094430
   Rhea 13668, 13667; KEGG R00434; MetaNetX MNXR100463

44. 3',5'-cyclic-nucleotide phosphodiesterase (PDE4), EC 3.1.4.35, 3.1.4.17
   3',5'-Cyclic GMP + H2O => GMP + H+  (cytosol)
   Genes: PCYB_143070 or PCYB_124450 or PCYB_146470 or PCYB_131810
   Rhea 16957, 16958; KEGG R01234; MetaNetX MNXR100078

45. Nucleoside diphosphatase  ADP (NDP1), EC 3.6.1.5, 3.1.3.2, 3.6.1.9, 3.6.1.53, 3.6.1.15
   ADP + H2O => AMP + H+ + Phosphate  (cytosol)
   Genes: PCYB_143210
   KEGG R00122; MetaNetX MNXR96129

46. Nucleoside diphosphatase  GDP (NDP3), EC 3.6.1.6, 3.6.1.5, 3.6.1.42
   GDP + H2O => GMP + H+ + Phosphate  (cytosol)
   Genes: PCYB_124080 or PCYB_121460
   Rhea 22159, 22156; KEGG R00328; MetaNetX MNXR101928

47. Nucleoside-diphosphate kinase (ATP:GDP) (NDPK1), EC 2.7.4.6
   ATP + GDP <=> ADP + GTP  (cytosol)
   Genes: PCYB_115080 or PCYB_111400
   Rhea 27689, 27686; KEGG R00330; MetaNetX MNXR96119

48. Nucleoside-diphosphate kinase (ATP:UDP) (NDPK2), EC 2.7.4.6
   ATP + UDP <=> ADP + UTP  (cytosol)
   Genes: PCYB_111400 or PCYB_115080
   Rhea 25101, 25098; KEGG R00156; MetaNetX MNXR101935

49. Nicotinate-nucleotide adenylyltransferase (NNATr), EC 2.7.7.18, 2.7.7.1
   ATP + H+ + Nicotinate D-ribonucleotide => Deamino-NAD+ + Diphosphate  (cytosol)
   Genes: PCYB_123500
   Rhea 22863, 22861; KEGG R03005; MetaNetX MNXR101978

50. 5'-nucleotidase (AMP) (NTD7), EC 3.1.3.5
   AMP + H2O => Adenosine + Phosphate  (cytosol)
   Genes: PCYB_143210
   Rhea 29376, 29378; KEGG R00183; MetaNetX MNXR102037

51. Adenosine deaminase (ADA), EC 3.5.4.4
   Adenosine + H2O + H+ => Inosine + Ammonium  (cytosol)
   Genes: PCYB_062380
   Rhea 24411, 24408; KEGG R01560; MetaNetX MNXR95432

52. Ribonucleoside-diphosphate reductase (ADP) (RNDR1), EC 1.17.4.1
   ADP + Reduced thioredoxin => DADP + H2O + Oxidized thioredoxin  (cytosol)
   Genes: PCYB_132180 and PCYB_135090 and PCYB_082560 and PCYB_125790
   KEGG R02017; MetaNetX MNXR104060

53. Ribonucleoside-diphosphate reductase (ADP) (glutaredoxin) (RNDR1b)
   ADP + Glutaredoxin (reduced) => DADP + Glutaredoxin (oxidized) + H2O  (cytosol)
   Genes: PCYB_132180 and PCYB_135090 and PCYB_082560 and PCYB_084290
   MetaNetX MNXR104061

54. ADPribose diphosphatase (ADPRDP), EC 3.6.1.13
   ADPribose + H2O => AMP + 2 H+ + Alpha-D-Ribose 5-phosphate  (cytosol)
   MetaNetX MNXR95480

Genes: PCYB_073630, PCYB_147570, PCYB_082220, PCYB_143070, PCYB_124450, PCYB_146470, PCYB_131810, PCYB_132180, PCYB_135090, PCYB_082560, PCYB_125790, PCYB_084290, PCYB_053150, PCYB_021300, PCYB_062380, PCYB_081850, PCYB_021350, PCYB_084340, PCYB_052490, PCYB_135190, PCYB_012440, PCYB_121430, PCYB_093320, PCYB_112010, PCYB_094430, PCYB_143210, PCYB_124080, PCYB_121460, PCYB_115080, PCYB_111400, PCYB_123500, PCYB_131470, PCYB_102830